Curated lipid reactions of one Homo sapiens enzyme (SwissLipids):

1. 1,2-di-(9Z-octadecenoyl)-sn-glycerol + ATP => 1,2-di-(9Z-octadecenoyl)-sn-glycero-3-phosphate + ADP + H+ (RHEA:40328)

The entry described above is DGKD (Diacylglycerol kinase delta, Q16760, 2), Homo sapiens.